spermine and spermidine degradation III

Organism: Arabidopsis thaliana
Source: AraCyc 15.0

Steps:
1. spermine + oxygen + H2O => spermidine + 3-aminopropanal + hydrogen peroxide (EC 1.5.3.17, 1.5.3.16; RXN-9015)
   enzyme: spermine oxidase, encoded by AT3G10390.3, PAO1 (AT5G13700.1); evidence: computational
   enzyme: AT4G16310.1, encoded by AT4G16310.1; evidence: computational
   enzyme: AT3G13682.1, encoded by AT3G13682.1; evidence: computational
   enzyme: AT2G43020.1, encoded by AT2G43020.1; evidence: computational
   enzyme: AT1G62830.1, encoded by AT1G62830.1; evidence: computational
   enzyme: spermine oxidase, encoded by PAO3 (AT3G59050.1); cofactors: FAD; inhibited by aminoguanidine, putrescine, guazatine; Km spermine 588 µM; evidence: experimental, PMID 18583528
   enzyme: AT1G65840.1, encoded by PAO4 (AT1G65840.1); evidence: computational
   enzyme: non-specific polyamine oxidase, encoded by AT2G43020.1, AT4G29720.1; evidence: computational
   enzyme: spermine oxidase, encoded by PAO4 (AT1G65840.1); Km spermine 230 µM; evidence: experimental, PMID 18703589
   enzyme: AT5G13700.1, encoded by PAO1 (AT5G13700.1); evidence: computational
   enzyme: spermine oxidase, encoded by PAO1 (AT5G13700.1); cofactors: FAD; Km spermine 110 µM; evidence: experimental, PMID 16778015. Note: Recombinant Arabidopsis PAO1 was expressed and purified from E. coli. The recombinant enzyme is a FAD-containing protein and had highest activity with norspermine, followed by spermine and N1-acetylspermine. The enzyme efficiency, Kcat/Km, was determined as 24.1 (S^-1 mM^-1) for spermine, 81.4 for norspermine (4-fold higher than that for spermine), and 0.5 for N1-acetylspermine (50-fold lower than that for spermine). No activity was detected with substrate spermidine, putrescine, or N1-acetylspermidine.
   enzyme: AT3G59050.1, encoded by PAO3 (AT3G59050.1); evidence: computational
2. spermidine + oxygen + H2O => putrescine + 3-aminopropanal + hydrogen peroxide (EC 1.5.3.17; RXN-12089)
   enzyme: non-specific polyamine oxidase, encoded by PAO1 (AT5G13700.1), AT4G29720.1, AT2G43020.1, PAO4 (AT1G65840.1); evidence: computational
   enzyme: spermidine oxidase, encoded by PAO3 (AT3G59050.1); cofactors: FAD; inhibited by aminoguanidine, guazatine, putrescine; Km spermidine 204 µM; evidence: experimental, PMID 18583528

Genes (9): FLD, LDL3, LDL2, PAO2, LDL1, PAO1, PAO3, PAO4, PAO5

Identifier: PWY-6441
Synonyms: polyamine degradation III
Pathway class: Spermine and Spermidine Degradation
Linked pathways: putrescine -> putrescine degradation IV
Evidence: experimental
References: PMID 18583528

Summary:
General Background

Polyamines are widespread in both prokaryotes and eukaryotes, with spermine, spermidine, and putrescine being the most abundant ones. Polyamines play important roles in cell growth and differentiation, in responses to abiotic stress such as potassium deficiency, osmotic shock, drought and salt stress, and in plant-pathogen interactions. 

In plants, polyamines can be degraded via two routes, the so-called terminal catabolic pathway and the back-conversion pathway. In both cases, H2O2 was produced as a by-product. In the terminal catabolic pathway, plant apoplastic polyamine oxidases (PAOs) oxidize spermine and spermidine to 1,3-diaminopropane, H2O2 and the corresponding aminoaldehydes. These compounds cannot be converted directly to other polyamines. Therefore, this route is referred to as the terminal catabolic pathway [PMID 16406305]. In the back-conversion pathway, polyamines are interconverted. The peroxisome-localized PAOs oxidize spermine to spermidine, and consequently oxidize spermidine to putrescine [PMID 18583528]. Putrescine can be further degraded by putrescine oxidase (see putrescine degradation IV).

About This Pathway

In the back-conversion pathway, unlike in mammals where acetyl-derivatives of spermine and spemidine are the best substrates of PAOs, the plant PAOs characterized so far act much better on spermine and/or spermidine than their acetyl-derivatives [PMID 18583528, 18703589, 16778015].
